TPM1: pathway-derived functional interactions
Reactome functional interaction network. Organism: Homo sapiens.

- TPM1 is acted on by [catalysis, same complex, shared input] MYH11, MYH3, MYH6, MYH8, MYL1, MYL10, MYL11, MYL12A, MYL12B, MYL2, MYL3, MYL4, MYL5, MYL6, MYL6B, MYL7, MYL9.
- TPM1 is acted on by [expression control] FOS, MAFF, SRF.
- TPM1 is functionally linked, without direction, to [same complex] ACTN2, ACTN3, CALD1, DES, DMD, ITGA1, ITGB5, LMOD1, MYBPC1, MYBPC2, MYBPC3, NEB, PXN, SORBS1, SORBS3, TCAP, TLN1, TMOD1, TNNC1, TNNC2, TNNI1, TNNI2, TNNI3, TNNT1, TNNT2, TNNT3, TTN, VCL, VIM.